EC 1.1.1.231: 15-hydroxyprostaglandin-I dehydrogenase (NADP+) (BRENDA)
Reaction: (5Z,13E)-(15S)-6,9alpha-epoxy-11alpha,15-dihydroxyprosta-5,13-dienoate + NADP+ = (5Z,13E)-6,9alpha-epoxy-11alpha-hydroxy-15-oxoprosta-5,13-dienoate + NADPH + H+
Class: Oxidoreductases > Acting on the CH-OH group of donors > With NAD+ or NADP+ as acceptor
Synonyms: dehydrogenase, prostacyclin, NADP+-dependent PGI2-specific 15-hydroxyprostaglandin dehydrogenase, NADP-linked 15-hydroxyprostaglandin (prostacyclin) dehydrogenase, PG I2 dehydrogenase, prostacyclin dehydrogenase
BRENDA pathways: arachidonic acid metabolism
KEGG pathways: Arachidonic acid metabolism
MetaCyc pathways: C20 prostanoid biosynthesis; arachidonate metabolites biosynthesis

Protein in Oryctolagus cuniculus: studied in [Korff 1982a, Korff 1982b]
Reaction and mechanism in Oryctolagus cuniculus: (5Z,13E)-(15S)-6,9alpha-epoxy-11alpha,15-dihydroxyprosta-5,13-dienoate + NADP+ = (5Z,13E)-6,9alpha-epoxy-11alpha-hydroxy-15-oxoprosta-5,13-dienoate + NADPH + H+ (random mechanism or ordered mechanism with NADP+ binding first) [Korff 1982b]
Natural substrates and products in Oryctolagus cuniculus: (5Z,13E)-(15S)-6,9alpha-epoxy-11alpha,15-dihydroxyprosta-5,13-dienoate + NADP+ -> (5Z,13E)-6,9alpha-epoxy-11alpha-hydroxy-15-oxoprosta-5,13-dienoate + NADPH [Korff 1982a, Korff 1982b]
Substrates and products in Oryctolagus cuniculus: (5Z,13E)-(15S)-6,9alpha-epoxy-11alpha,15-dihydroxyprosta-5,13-dienoate + NADP+ -> (5Z,13E)-6,9alpha-epoxy-11alpha-hydroxy-15-oxoprosta-5,13-dienoate + NADPH (i.e. prostaglandin I2, prostacyclin; product: i.e. 15-keto prostaglandin I2) [Korff 1982a]; 6-keto-prostaglandin F1alpha + NADP+ -> 6,15-diketoprostaglandin F2alpha + NADPH (at 1.8% the reaction rate of prostaglandin I2) [Korff 1982a]; enzyme catalyzes reduction of 9-keto group in prostaglandin E2 at less than 1% the rate of prostaglandin I2 oxidation [Korff 1982a]; prostaglandin B1 + NADP+ -> 15-ketoprostaglandin B1 + NADPH + H+ (at 8% the reaction rate of prostaglandin I2) [Korff 1982a]; prostaglandin E2 + NADP+ -> 15-ketoprostaglandin E2 + NADPH + H+ (at 4% the reaction rate of prostaglandin I2) [Korff 1982a]; prostaglandin F2alpha + NADP+ -> 15-ketoprostaglandin F2alpha + NADPH + H+ (at 2.2% the reaction rate of prostaglandin I2) [Korff 1982a]; (5Z,13E)-(15S)-6,9alpha-epoxy-11alpha,15-dihydroxyprosta-5,13-dienoate + NADP+ -> (5Z,13E)-6,9alpha-epoxy-11alpha-hydroxy-15-oxoprosta-5,13-dienoate + NADPH (i.e. prostaglandin I2, prostacyclin; product: the product is not stable and not available for analysis of the reverse reaction) [Korff 1982b]; 4-nitrobenzaldehyde + NADP+ -> 4-nitrobenzoate + NADPH (more rapid reaction than with prostacyclin) [Korff 1982b]; menadione + NADP+ -> ? (more rapid reaction than with prostacyclin) [Korff 1982b]; phenanthrene quinone + NADP+ -> ? (more rapid reaction than with prostacyclin) [Korff 1982b]
Cofactors in Oryctolagus cuniculus: no activity with NAD+ [Korff 1982a]; NADP+ [Korff 1982a, Korff 1982b]; not a flavoprotein [Korff 1982b]
Inhibitors (-) in Oryctolagus cuniculus: Furosemide [Korff 1982b]; NADPH [Korff 1982b]
KM in Oryctolagus cuniculus: 0.0134 mM for NADP+ [Korff 1982a]; 0.278 mM for prostaglandin I2 [Korff 1982a]; 0.0005 mM for Phenanthrene quinone [Korff 1982b]; 0.00538 mM for NADP+ [Korff 1982b]; 0.0667 mM for 4-nitrobenzaldehyde [Korff 1982b]; 0.25 mM for menadione [Korff 1982b]; 0.364 mM for prostaglandin I2 [Korff 1982b]
Specific activity in Oryctolagus cuniculus: 19.9 µmol/min/mg [Korff 1982a]
Source tissue in Oryctolagus cuniculus: kidney [Korff 1982a, Korff 1982b]
Post-translational modification in Oryctolagus cuniculus: no modification [Korff 1982b]
Subunits in Oryctolagus cuniculus: dimer (2 * 28000, rabbit, SDS-PAGE) [Korff 1982b]
Molecular weight in Oryctolagus cuniculus: 62000 Da (gel filtration) [Korff 1982a]; 28000 Da (2 * 28000, rabbit, SDS-PAGE) [Korff 1982b]; 56000 Da (SDS-PAGE of amidinated enzyme) [Korff 1982b]
pH optimum in Oryctolagus cuniculus: 10.3 (assay at) [Korff 1982a, Korff 1982b]
Temperature optimum in Oryctolagus cuniculus: 25 °C (assay at) [Korff 1982a, Korff 1982b]
Stability in Oryctolagus cuniculus: freezing and thawing: repeatedly, slow loss of activity [Korff 1982a]
Storage in Oryctolagus cuniculus: stable for months when frozen [Korff 1982a]

Protein in Macaca fascicularis: monkey [Fujimori 2002]
Substrates and products in Macaca fascicularis: prostaglandin E2 + NADP+ -> 15-ketoprostaglandin E2 + NADPH + H+ [Fujimori 2002]; prostaglandin F2alpha + NAD+ -> 15-ketoprostaglandin F2alpha + NADH + H+ [Fujimori 2002]; prostaglandin F2alpha + NADP+ -> 15-ketoprostaglandin F2alpha + NADPH + H+ [Fujimori 2002]
Specific activity in Macaca fascicularis: 1.217 µmol/min/mg (recombinant enzyme, latanoprost + NADP+) [Fujimori 2002]; 2.17 µmol/min/mg (recombinant enzyme, acid form of latanoprost + NADP+) [Fujimori 2002]; 6.08 µmol/min/mg (recombinant enzyme, prostaglandin F2alpha + NAD+) [Fujimori 2002]; 9.8 µmol/min/mg (recombinant enzyme, prostaglandin E2 + NADP+) [Fujimori 2002]; 24.3 µmol/min/mg (recombinant enzyme, prostaglandin F2alpha + NADP+) [Fujimori 2002]
Source tissue in Macaca fascicularis: eye [Fujimori 2002]; tissue distribution of m-RNA [Fujimori 2002]
Molecular weight in Macaca fascicularis: 31000 Da (SDs-PAGE of recombinant enzyme) [Fujimori 2002]

Protein in Homo sapiens: studied in [Krook 1993a, Jarabak 1983, Krook 1993b]
Substrates and products in Homo sapiens: comparison of 3 15-hydroxyproastaglandin dehydrogenases with varying amounts of 9-ketoprostaglandin reductase activity [Jarabak 1983]
Source tissue in Homo sapiens: placenta [Jarabak 1983, Krook 1993b]
Subunits in Homo sapiens: dimer (computer modelling) [Krook 1993a]
Molecular weight in Homo sapiens: relationship to NAD+-dependent 15-hydroxyprostaglandin dehydrogenase [Krook 1993a]; three-dimensional model [Krook 1993a, Krook 1993b]
Purification in Homo sapiens: 2 forms differing due to posttranslational modification at pos. 238 [Krook 1993b]

Protein in Cricetulus griseus: chinese hamster [Terada 2001]
Substrates and products in Cricetulus griseus: 4-benzoylpyridine + NADP+ -> ? (recombinant forms CHCR1, CHCR2) [Terada 2001]; 4-nitrobenzaldehyde + NADP+ -> 4-nitrobenzoate + NADPH (recombinant forms CHCR1, CHCR2) [Terada 2001]; pyridine-4-carboxaldehyde + NADP+ -> ? (recombinant forms CHCR1, CHCR2) [Terada 2001]
Molecular weight in Cricetulus griseus: 34000 Da (SDS-PAGE of recombinant forms CHCR1, CHCR2 including His-tag) [Terada 2001]
Cloning in Cricetulus griseus: 2 enzyme forms CHCR1, CHCR2 [Terada 2001]

References:
[Krook 1993a] Krook, M.; Ghosh, D.; Duax, W.; Jörnvall, H. Three-dimensional model of NAD(+)-dependent 15-hydroxyprostaglandin dehydrogenase and relationships to the NADP(+)-dependent enzyme (carbonyl reductase) (1993), FEBS Lett., 322, 139-142.
[Korff 1982a] Korff, J.M.; Jarabak, J. Isolation and properties of an NADP+-dependent PGI2-specific 15-hydroxyprostaglandin dehydrogenase from rabbit kidney (1982), Methods Enzymol., 86, 152-155.
[Korff 1982b] Korff, J.M.; Jarabak, J. The purification and characterization of a prostacyclin dehydrogenase from rabbit kidney (1982), J. Biol. Chem., 257, 2177-2181.
[Fujimori 2002] Fujimori, K.; Okada, T.; Urade, Y. Expression of NADP(+)-Dependent 15-Hydroxyprostaglandin Dehydrogenase mRNA in Monkey Ocular Tissues and Characterization of Its Recombinant Enzyme (2002), J. Biochem., 131, 383-389.
[Terada 2001] Terada, T.; Sugihara, Y.; Nakamura, K.; Sato, R.; Sakuma, S.; Fujimoto, Y.; Fujita, T.; Inazu, N.; Maeda, M. Characterization of multiple Chinese hamster carbonyl reductases (2001), Chem. Biol. Interact., 130-132, 847-861.
[Jarabak 1983] Jarabak, J.; Luncsford, A.; Berkowitz, D. Substrate specificity of three prostaglandin dehydrogenases (1983), Prostaglandins, 26, 849-868.
[Krook 1993b] Krook, M.; Ghosh, D.; Stromberg, R.; Carlquist, M.; Jornvall, H. Carboxyethyllysine in a protein: Native carbonyl reductase/NADP+-dependent prostaglandin dehydrogenase (1993), Proc. Natl. Acad. Sci. USA, 90, 502-506.